# Ccl21d
Organism: Mus musculus

Receptors in cell-cell communication lists:
Ccr7 (C-C chemokine receptor type 7): listed by CellChatDB v2, CellTalkDB; CCL signalling; secreted signaling; KEGG: mmu04060; PMID 28275068
Ackr4 (Atypical chemokine receptor 4): listed by CellChatDB v2; CCL signalling; secreted signaling; KEGG: mmu04060
Cxcr3 (C-X-C chemokine receptor type 3): listed by CellTalkDB; PMID 19401230